Organism: Nitrosopumilus maritimus (strain SCM1)

Sub-pathway: L-valine from pyruvate
Step 2 of 4: Ketol-acid reductoisomerase (NADP(+)), gene ilvC (Nmar_0959), UniProt A9A2E4, EC 1.1.1.86
  (2R)-2,3-dihydroxy-3-methylbutanoate + NADP(+) = (2S)-2-acetolactate + NADPH + H(+) [RHEA:22068]
  (2R,3R)-2,3-dihydroxy-3-methylpentanoate + NADP(+) = (S)-2-ethyl-2-hydroxy-3-oxobutanoate + NADPH + H(+) [RHEA:13493]
  Cofactors: Mg(2+)
  Function: Involved in the biosynthesis of branched-chain amino acids (BCAA). Catalyzes an alkyl-migration followed by a ketol-acid reduction of (S)-2-acetolactate (S2AL) to yield (R)-2,3-dihydroxy-isovalerate. In the isomerase reaction, S2AL is rearranged via a Mg-dependent methyl migration to produce 3-hydroxy-3-methyl-2-ketobutyrate (HMKB). In the reductase reaction, this 2-ketoacid undergoes a metal-dependent reduction by NADPH to yield (R)-2,3-dihydroxy-isovalerate.
  Evidence for the pathway: by sequence model

Pathway: L-valine biosynthesis (amino-acid biosynthesis) in Nitrosopumilus maritimus (strain SCM1).
